MYH7B (myosin, heavy chain 7B, cardiac muscle, beta)
Signalling relations curated in SPIKE. Organism: Homo sapiens.

- Member of: MHC (family)